Organism: Homo sapiens

Regulation collected from pathway and interaction resources:
- AR (Androgen receptor) induces transcription of [this gene product] [DoRothEA-A, DoRothEA-reviews, HTRIdb, DoRothEA confidence A; PMID 17721441, 20610535]
- FOXP3 (Forkhead box protein P3) regulates transcription of [this gene product] [HTRIdb; PMID 20554955]

Intercellular roles and location: ecm, extracellular, intracellular, secreted, secreted enzyme, transmembrane

Target: BTD
Identifier: P43251
Protein name: Biotinidase